Emerging role of the Hippo pathway in autophagy
Emerging role of the Hippo pathway in autophagy. Dongying Wang, et al. Cell Death Dis. 2020 Oct;11(10):880. PMC7576599, F5

Hippo-YAP axis regulates autophagy and affects the development of disease progression. Inhibition of disease progression (beneficial process) is shown in blue, whereas promotion of disease progression (harmful process) is shown in red. In many diseases, autophagy clears dysfunctional mitochondria and protein aggregates. As two conserved signaling pathways, the Hippo pathway and autophagy intersect in the regulation of cell death and proliferation, tumorigenesis, and survival and growth of tumor cells. ALS, amyotrophic lateral sclerosis; DCM, diabetic cardiomyopathy; HCC, hepatocellular carcinoma; I/R, ischemia-reperfusion; NAFLD, non-alcoholic fatty liver disease; PTC, papillary thyroid carcinoma; SCI, spinal cord injury; TSC, tuberous sclerosis complex.
